Organism: Escherichia coli (strain UTI89 / UPEC)

Sub-pathway: protein N(6)-(lipoyl)lysine from octanoyl-[acyl-carrier-protein]
Step 1 of 2: Octanoyltransferase, gene lipB (UTI89_C0632), UniProt Q1RET2, EC 2.3.1.181
  octanoyl-[ACP] + L-lysyl-[protein] = N(6)-octanoyl-L-lysyl-[protein] + holo-[ACP] + H(+) [RHEA:17665]
  Location: Cytoplasm
  Function: Catalyzes the transfer of endogenously produced octanoic acid from octanoyl-acyl-carrier-protein onto the lipoyl domains of lipoate-dependent enzymes. Lipoyl-ACP can also act as a substrate although octanoyl-ACP is likely to be the physiological substrate.
  Evidence for the pathway: by sequence model
Step 2 of 2: Lipoyl synthase, gene lipA (UTI89_C0631), UniProt Q1RET3, EC 2.8.1.8
  [[Fe-S] cluster scaffold protein carrying a second [4Fe-4S](2+) cluster] + N(6)-octanoyl-L-lysyl-[protein] + 2 oxidized [2Fe-2S]-[ferredoxin] + 2 S-adenosyl-L-methionine + 4 H(+) = [[Fe-S] cluster scaffold protein] + N(6)-[(R)-dihydrolipoyl]-L-lysyl-[protein] + 4 Fe(3+) + 2 hydrogen sulfide + 2 5'-deoxyadenosine + 2 L-methionine + 2 reduced [2Fe-2S]-[ferredoxin] [RHEA:16585]
  Cofactors: [4Fe-4S] cluster
  Location: Cytoplasm
  Evidence for the pathway: by sequence model

Pathway: protein lipoylation via endogenous pathway (protein modification) in Escherichia coli (strain UTI89 / UPEC).
